Mtres1 (MGI:MGI:1915101)
Organism: Mus musculus
Type: Gene Ontology causal activity model

Other statements:
- Mtres1 (located in mitochondrion) [PMID 18614015]